LTK (leukocyte receptor tyrosine kinase)
Homo sapiens, PhosphoSitePlus kinase-substrate dataset

Notation: residue and position, then seven residues on each side, with modifiable residues in lower case

Substrates (1):
- PREB (prolactin regulatory element binding): Y10 RRRAPELyRAPFPLY (in vivo)
